Progesterone receptor signaling in the initiation of pregnancy and preservation of a healthy uterus
Progesterone receptor signaling in the initiation of pregnancy and preservation of a healthy uterus. MARGEAUX WETENDORF, et al. Int J Dev Biol. ;58(0):95-106. PMC4413906, F2

The PGR operates via multiple signaling pathways within the cell. Canonical progesterone signaling requires the presence of progesterone ligand and the release of the PGR by chaperone proteins. Upon release and binding of progesterone ligand, the dimerized PGR enters the nucleus and binds to response elements within promoter regions and governs the recruitment of transcription coregulators. This genomic signaling method is the slowest of the progesterone signaling mechanisms. The PGR can also function in a non-genomic context through the binding of SH3-domain containing proteins such as Src kinase on specific membrane receptors. The binding of the PGR to Src kinase elicits rapid activation of the RAS/RAF/MAPK pathway within the cell. Also, progesterone receptors integrated into the membrane were found to elicit rapid activation of cellular signaling pathways upon binding of extracellular ligand. Abbreviations: P4, progesterone; PGR, progesterone receptor; CoR, coregulator; TF, transcription factor; MAPK, mitogen activated kinase-like protein; HSP90, heat shock protein 90; FKBP52, FK506 binding protein 4.

Candidate Homo sapiens genes, from OCR of the figure and alias matching: SRC, PGR, TF
